RPA135 (SGD:S000006214)
GO-CAM causal activity model. Organism: Saccharomyces cerevisiae S288C.

Annotated activities:
- RPA135 acts in nucleolar large rRNA transcription by RNA polymerase I [genetic interaction: PMID 2023944]
- RPA135 acts in transcription by RNA polymerase I [direct assay: PMID 9837969]
- RPA135 has zinc ion binding [automatically integrated combinatorial: PMID 30358795]
Other statements:
- RPA135 (contributes to DNA-directed RNA polymerase activity) [direct assay: PMID 9837969]
- RPA135 (part of RNA polymerase I complex) [direct assay: PMID 11486042]